Reaction: H2O + N-Chloroacetyl-L-norleucine <-> L-Norleucine + Chloroacetic acid (SABIO-RK)

Homo sapiens: aminoacylase (EC 3.5.1.14), ACY1 (Q03154). Source: Human and porcine aminoacylase I overproduced in a baculovirus expression vector system: evidence for structural and functional identity with enzymes isolated from kidney (PMID 9518469).
  - N-Chloroacetyl-L-norleucine + H2O => L-Norleucine + Chloroacetic acid; tissue kidney; rate law Michaelis-Menten; recombinant; pH 9.7, 25 °C; Vmax 0.008434 ± 0.0003333 katal g^-1, concentration(N-Chloroacetyl-L-norleucine) 0 to 0.025 M, Km(N-Chloroacetyl-L-norleucine) 0.00147 ± 0.00021 M
  - H2O + N-Chloroacetyl-L-norleucine => L-Norleucine + Chloroacetic acid; tissue kidney; rate law Michaelis-Menten; pH 9.7, 25 °C; concentration(N-Chloroacetyl-L-norleucine) 0 to 0.025 M, Vmax 0.004567 ± 0.0001167 katal g^-1, Km(N-Chloroacetyl-L-norleucine) 0.00132 ± 0.00012 M